UDP-N-acetyl-α-D-quinovosamine biosynthesis (MetaCyc pathway)

3 reactions in ModelSEED biochemistry, ordered through shared intermediates.

1. UDP-N-acetylglucosamine => H2O + UDP-2-acetamido-4-dehydro-2,6-dideoxyglucose
  UDP-N-acetylglucosamine C-6 dehydratase, rxn23510; EC 4.2.1.135
2. UDP-N-acetylglucosamine => H2O + UDP-2-acetamido-2,6-dideoxy-alpha-D-xylo-4-hexulose
  UDP-N-acetyl--D-glucosamine hydro-lyase (retaining, UDP-2-acetamido-2,6-dideoxy--D-xylo-hex-4-ulose-forming), rxn44148; EC 4.2.1.135
3. NAD-P-OR-NOP + UDP-6-deoxy-N- acetylglucosamine <=> H+ + UDP-2-acetamido-2,6-dideoxy-alpha-D-xylo-4-hexulose + NADH-P-OR-NOP
  unnamed reaction, rxn44601

Classes: UDP-sugar Biosynthesis; Sugar Nucleotide Biosynthesis; Sugar Biosynthesis; Carbohydrate Biosynthesis

Contained in: superpathway of UDP-N-acetylglucosamine-derived O-antigen building blocks biosynthesis